Pathway figure: Ferroptosis induction
Paper: Molecular mechanisms of ferroptosis and its role in cancer therapy. Tao Xu, et al. J Cell Mol Med. 2019 Aug;23(8):4900-4912. PMC6653007, F1
Text mining of the figure suggests these Homo sapiens genes: GOT1, STAT3, ACSF2, CS, GPX4, CHAC1, ATF4, BECN1, SLC7A11, SLC3A2, VDAC2
Text mining of the figure suggests these Mus musculus genes: Got1, Stat3, Acsf2, Cs, Gpx4, Chac1, Atf4, Becn1, Slc7a11, Slc3a2, Vdac2

Caption: Mechanisms of ferroptosis induction. Inhibition of system x c− deprives cellular cysteine, leading to GSH deletion and GPX4 inactivation. GSH can be synthesized from methionine through the transsulphuration pathway which is inhibited by cysteinyl‐tRNA synthetase. RSL3 inhibits the activity of GPX4 by covalent binding with GPX4. GPX4 inactivation leads to the accumulation of lipid peroxides and final ferroptosis. Enzymes (GLS2 and GOT1) involved in glutaminolysis regulate ferroptosis process. The tricarboxylic acid (TCA) cycle promotes cellular GSH deletion and leads to ferroptosis in combination with cysteine deprivation. The mitochondrial genes (ACSF2, CS) are all involved in ferroptosis regulation. ER stress induced by ferroptotic reagents promotes ferroptosis through ATF4‐dependent CHAC 1 expression. Lysosome is also involved in ferroptosis induction through autophagy process or cathepsin B release. Lysosome ROS contributes to the lipid ROS production
